Organism: Homo sapiens
Modification: dephosphorylation

Substrates and sites (the sources may list a subunit or partner of the modifying enzyme):
- PDHA1: Ser232 [DEPOD; PMID 14644048, 16436377]; Ser293 [DEPOD; PMID 14644048, 16436377]; Ser300 [DEPOD; PMID 14644048, 16436377]
- PDHA2: Ser230 [DEPOD; PMID 16436377]; Ser291 [DEPOD; PMID 16436377]; Ser298 [DEPOD; PMID 16436377]

Enzyme: PDP2
Protein name: [Pyruvate dehydrogenase [acetyl-transferring]]-phosphatase 2, mitochondrial